Relations of Homo sapiens TRAPPC3L in Comparative Toxicogenomics Database, through Pathway Commons
This database curates links between chemicals and genes. Its gene-to-gene pairs are inferred by rule, often only because both genes are linked to the same chemical, so the cited papers may not show a direct effect.

TRAPPC3L is affected by 17beta-estradiol [PMID 36828454]; CGP 52608 [PMID 28238834]; Licochalcone B [PMID 33647349]; aflatoxin [PMID 34561900]; bisphenol A [PMID 31601247]; propanal [PMID 26079696]; zearalenone [PMID 36828454].
TRAPPC3L is in a complex with RORA.